MNXR177312: RXN-8774.c

Reaction: NAD(P) + aldehydo-L-arabinose = NAD(P)H + L-arabinono-1,4-lactone
Not balanced or not checked.
Compounds:
- NAD(P) (MNXM137; metacycM:NAD-P-OR-NOP), C21H25N7O14P2*, charge -1, SMILES [*]O[C@@H]1[C@H](O)[C@@H](COP(=O)([O-])OP(=O)([O-])OC[C@H]2O[C@@H]([N+]3=CC=CC(C(N)=O)=C3)[C@H](O)[C@@H]2O)O[C@H]1N1C=NC2=C(N)N=CN=C21
- aldehydo-L-arabinose (MNXM734859; chebi:6182), C5H10O5, charge 0, SMILES O=C[C@H](O)[C@@H](O)[C@@H](O)CO
- NAD(P)H (MNXM162231; metacycM:NADH-P-OR-NOP), C21H26N7O14P2*, charge -2, SMILES [*]O[C@@H]1[C@H](O)[C@@H](COP(=O)([O-])OP(=O)([O-])OC[C@H]2O[C@@H](N3C=CCC(C(N)=O)=C3)[C@H](O)[C@@H]2O)O[C@H]1N1C=NC2=C1N=CN=C2N
- L-arabinono-1,4-lactone (MNXM1674; chebi:17100), C5H8O5, charge 0, SMILES O=C1O[C@@H](CO)[C@H](O)[C@H]1O
EC numbers: 1.1.1.46 (L-arabinose 1-dehydrogenase)

The same reaction in each source database:
- ModelSEED rxn25137 (RXN-8774.c): L-ARABINOSE + NAD-P-OR-NOP = H+ + L-Arabinono-1,4-lactone + NADH-P-OR-NOP
